Comparative Genomics and Metabolic Analysis Reveals Peculiar Characteristics of Rhodococcus opacus Strain M213 Particularly for Naphthalene Degradation
Comparative Genomics and Metabolic Analysis Reveals Peculiar Characteristics of Rhodococcus opacus Strain M213 Particularly for Naphthalene Degradation. Ashish Pathak, et al. PLoS One. 2016;11(8):e0161032. PMC4988695, F7

Broken arrows indicate that there are multiple biochemical steps involved between the two compounds that connect the identified metabolic intermediates.
